Our hypothesis that exercise training suppressed inflammatory and apoptotic pathways and enhanced IGF1R/PI3K/Akt survival and anti-aging AMPK/SIRT1/PGC-1A associated pathways in the hippocampus of D-galactose induced aging rats
Swimming exercise stimulates IGF1/ PI3K/Akt and AMPK/SIRT1/PGC1α survival signaling to suppress apoptosis and inflammation in aging hippocampus. Jing-Ying Lin, et al. Aging (Albany NY). 2020 Apr 30;12(8):6852-6864. PMC7202519, F7

Our hypothesis that exercise training suppressed inflammatory and apoptotic pathways and enhanced IGF1R/PI3K/Akt survival and anti-aging AMPK/SIRT1/PGC-1α associated pathways in the hippocampus of D-galactose induced aging rats. These aging attenuated IGF1R related PI3K/Akt survival pathway and AMPK/SIRT1/PGC-1α pathway were improved after exercise training. Activated inflammatory and apoptotic activity were prevented after exercise training.

Candidate Homo sapiens genes, from OCR of the figure and alias matching: FAS, IGF1R, FADD, SIRT1, MT-CO2, SOD2
Candidate Mus musculus genes, from OCR of the figure and alias matching: Fas, Fasl, Igf1r, Fadd, Sirt1, mt-Co2, Sod2
